Mir124a-2 (MGI:MGI:3618700)
Organism: Mus musculus
Type: Gene Ontology causal activity model

Annotated activities:
- Mir124a-2 has mRNA binding [PMID 19536157]
- Mir124a-2 acts causally upstream of or within axon extension [PMID 21857657]
- Mir124a-2 acts causally upstream of or within neuron apoptotic process [PMID 21857657]
- Mir124a-2 acts causally upstream of or within central nervous system development [PMID 17403776]
- Mir124a-2 acts causally upstream of or within retinal cone cell development [PMID 21857657]
- Mir124a-2 acts causally upstream of or within positive regulation of exit from mitosis [PMID 17403776]
- Mir124a-2 acts causally upstream of or within miRNA-mediated post-transcriptional gene silencing [PMID 17403776]
- Mir124a-2 acts causally upstream of or within positive regulation of neurogenesis [PMID 17403776]
- Mir124a-2 acts causally upstream of or within positive regulation of neuron projection development [PMID 17403776]
- Mir124a-2 acts causally upstream of or within regulation of gene expression (input Cdkn1b; input Neurod1; input Rest; input Ctdsp1; input Ccna2; input Neurog2) [PMID 17403776]
- Mir124a-2 acts causally upstream of or within positive regulation of neuron differentiation [PMID 17403776]
Other statements:
- Mir124a-2 (part of RISC complex) [PMID 19536157]